# EFNB1 mutation
KEGG variant 1947v1, Homo sapiens
Type: Loss of function
Gene: EFNB1  ephrin-B1 precursor

Variations:
  mutations; OmimVar: 300035

Networks:
  Cytoskeleton in neurons (nt06541)

Diseases:
  Syndromic craniosynostoses (H00458)

References:
  Twigg SR et al. The origin of EFNB1 mutations in craniofrontonasal syndrome: frequent somatic mosaicism and explanation of the paucity of carrier males. Am J Hum Genet 78:999-1010 (2006) doi:10.1086/504440
